HSD17B10 (Homo sapiens): relations recorded in PathBank
The pairs below are inferred automatically from reactions and complexes. Any citations are for those, not for the pair itself.

HSD17B10 catalyses a step that follows the step catalysed by ALDH1B1; ALDH2; ALDH4A1; ALDH6A1; MDH2; NMNAT3.
HSD17B10 catalyses a step that precedes the step catalysed by ALDH1B1; ALDH4A1; ALDH6A1; BCKDHA; BCKDHB; DBT; GLUD1; MDH2; SOD1; SOD2; SOD3.